# Oxygen (part 3 of 8)
KEGG compound C00007

Reactions:
  2 Indanone + 2 CO2 <=> 2 2-Formyl-1-indanone + Oxygen (R05540)
  Fluorene + Oxygen + 2 H+ <=> 3,4-Dihydroxyfluorene (R05541)
  Fluorene + Oxygen + 2 H+ <=> 1,2-Dihydroxyfluorene (R05542)
  2 Atrazine + Oxygen <=> 2 Deisopropylatrazine + 2 Acetone (R05564, EC 1.14.15.-)
  2 Atrazine + Oxygen <=> 2 Deethylatrazine + 2 Acetaldehyde (R05565, EC 1.14.15.-)
  2 Deisopropylatrazine + Oxygen <=> 2 Deisopropyldeethylatrazine + 2 Acetaldehyde (R05567, EC 1.14.15.-)
  2 Deethylatrazine + Oxygen <=> 2 Deisopropyldeethylatrazine + 2 Acetone (R05568, EC 1.14.15.-)
  Benzoate + NADH + H+ + Oxygen <=> (1R,6S)-1,6-Dihydroxycyclohexa-2,4-diene-1-carboxylate + NAD+ (R05621, EC 1.14.12.10)
  Benzoate + NADPH + H+ + Oxygen <=> (1R,6S)-1,6-Dihydroxycyclohexa-2,4-diene-1-carboxylate + NADP+ (R05622, EC 1.14.12.10)
  Trimethylamine + NADPH + H+ + Oxygen <=> Trimethylamine N-oxide + NADP+ + H2O (R05623, EC 1.14.13.148)
  1-Hydroxy-2-naphthoate + NADH + H+ + Oxygen <=> Naphthalene-1,2-diol + CO2 + NAD+ + H2O (R05632, EC 1.14.13.1, 1.14.13.135)
  Lanosterol + 3 [Reduced NADPH---hemoprotein reductase] + 3 Oxygen <=> 4,4-Dimethyl-5alpha-cholesta-8,14,24-trien-3beta-ol + Formate + 3 [Oxidized NADPH---hemoprotein reductase] + 4 H2O (R05640, EC 1.14.14.154)
  Phenanthrene-3,4-diol + Oxygen <=> 2-Hydroxy-2H-benzo[h]chromene-2-carboxylate (R05650, EC 1.13.11.-)
  Phenanthrene + Oxygen + NADH + H+ <=> Phenanthrene-9,10-oxide + H2O + NAD+ (R05653, EC 1.14.13.-)
  Phenanthrene + Oxygen + NADH + H+ <=> Phenanthrene-1,2-oxide + H2O + NAD+ (R05654, EC 1.14.13.-)
  Phenanthrene + Oxygen + NADH + H+ <=> 1-Phenanthrol + H2O + NAD+ (R05655, EC 1.14.13.-)
  m-Methylbenzoate + NADH + Oxygen + H+ <=> 1,6-Dihydroxy-5-methylcyclohexa-2,4-dienecarboxylate + NAD+ (R05665, EC 1.14.12.-)
  Toluene + NADH + H+ + Oxygen <=> 4-Cresol + NAD+ + H2O (R05666, EC 1.14.13.236)
  Adenosine + 2 Oxygen + H2O <=> 9-Riburonosyladenine + 2 Hydrogen peroxide (R05695, EC 1.1.3.39)
  Adenosine + Oxygen <=> 5'-Dehydroadenosine + Hydrogen peroxide (R05696, EC 1.1.3.39)
  5'-Dehydroadenosine + Oxygen + H2O <=> 9-Riburonosyladenine + Hydrogen peroxide (R05697, EC 1.1.3.39)
  Mannitol + Oxygen <=> D-Mannose + Hydrogen peroxide (R05698, EC 1.1.3.40)
  Linoleate + Oxygen <=> (9Z,12Z)-(11S)-11-Hydroperoxyoctadeca-9,12-dienoic acid (R05718, EC 1.13.11.45)
  3-Hydroxy-1H-quinolin-4-one + Oxygen <=> Formylanthranilate + CO (R05719, EC 1.13.11.47)
  3-Hydroxy-2-methyl-1H-quinolin-4-one + Oxygen <=> N-Acetylanthranilate + CO (R05720, EC 1.13.11.48)
  Cl- + Oxygen <=> Chlorous acid (R05721, EC 1.13.11.49)
  Phytanoyl-CoA + 2-Oxoglutarate + Oxygen <=> 2-Hydroxyphytanoyl-CoA + Succinate + CO2 (R05722, EC 1.14.11.18)
  Leucocyanidin + 2-Oxoglutarate + Oxygen <=> Taxifolin + Succinate + CO2 + H2O (R05723, EC 1.14.20.4)
  2 Nitric oxide + 2 Oxygen + NADH + H+ <=> 2 Nitrate + NAD+ (R05724, EC 1.14.12.17)
  2 Nitric oxide + 2 Oxygen + NADPH + H+ <=> 2 Nitrate + NADP+ (R05725, EC 1.14.12.17)
  Quinine + [Reduced NADPH---hemoprotein reductase] + Oxygen <=> 3-Hydroxyquinine + [Oxidized NADPH---hemoprotein reductase] + H2O (R05727, EC 1.14.14.55)
  (E)-4-Hydroxyphenylacetaldehyde oxime + [Reduced NADPH---hemoprotein reductase] + Oxygen <=> (S)-4-Hydroxymandelonitrile + [Oxidized NADPH---hemoprotein reductase] + 2 H2O (R05728, EC 1.14.14.37)
  Propylene + NADH + H+ + Oxygen <=> (2R)-1,2-Epoxypropane + NAD+ + H2O (R05729, EC 1.14.13.69)
  Propylene + NADH + H+ + Oxygen <=> (S)-1,2-Epoxypropane + NAD+ + H2O (R05730, EC 1.14.13.69)
  Obtusifoliol + 3 [Reduced NADPH---hemoprotein reductase] + 3 Oxygen <=> 4alpha-Methyl-5alpha-ergosta-8,14,24(28)-trien-3beta-ol + Formate + 3 [Oxidized NADPH---hemoprotein reductase] + 4 H2O (R05731, EC 1.14.14.154)
  (S)-N-Methylcoclaurine + [Reduced NADPH---hemoprotein reductase] + Oxygen <=> 3'-Hydroxy-N-methyl-(S)-coclaurine + [Oxidized NADPH---hemoprotein reductase] + H2O (R05732, EC 1.14.14.102)
  4alpha-Hydroxymethyl-4beta-methyl-5alpha-cholest-7-en-3beta-ol + 2 Ferrocytochrome b5 + Oxygen + 2 H+ <=> 3beta-Hydroxy-4beta-methyl-5alpha-cholest-7-ene-4alpha-carbaldehyde + 2 Ferricytochrome b5 + 2 H2O (R05733, EC 1.14.18.9)
  3beta-Hydroxy-4beta-methyl-5alpha-cholest-7-ene-4alpha-carbaldehyde + 2 Ferrocytochrome b5 + Oxygen + 2 H+ <=> 3beta-Hydroxy-4beta-methyl-5alpha-cholest-7-ene-4alpha-carboxylate + 2 Ferricytochrome b5 + H2O (R05734, EC 1.14.18.9)
  Choline + Oxygen + 2 Reduced ferredoxin + 2 H+ <=> Betaine aldehyde hydrate + H2O + 2 Oxidized ferredoxin (R05739, EC 1.14.15.7)
  Linoleate + 2 Ferrocytochrome b5 + Oxygen + 2 H+ <=> Crepenynate + 2 Ferricytochrome b5 + 2 H2O (R05740, EC 1.14.19.39)
  7-O-Methylluteone + NADPH + H+ + Oxygen <=> Dihydrofurano derivative + NADP+ + H2O (R05741, EC 1.14.99.34)
  Thiophene-2-carbonyl-CoA + Reduced acceptor + Oxygen <=> 5-Hydroxythiophene-2-carbonyl-CoA + Acceptor + H2O (R05742, EC 1.14.99.35)
  3-(4-Hydroxyphenyl)pyruvate + Oxygen <=> 4-Hydroxymandelate + CO2 (R05778, EC 1.13.11.46)
  Inosine + Oxygen <=> 9-Riburonosylhypoxanthine + H2O (R05821, EC 1.1.3.28)
  2 5'-Oxoinosine + Oxygen <=> 2 9-Riburonosylhypoxanthine (R05822, EC 1.1.3.28)
  10-Deoxysarpagine + [Reduced NADPH---hemoprotein reductase] + Oxygen <=> Sarpagine + [Oxidized NADPH---hemoprotein reductase] + H2O (R05828, EC 1.14.14.136)
  (19E)-Geissoschizine + [Reduced NADPH---hemoprotein reductase] + Oxygen <=> Polyneuridine aldehyde + [Oxidized NADPH---hemoprotein reductase] + 2 H2O (R05829, EC 1.14.19.81, 1.14.14.-)
  7-Deoxyloganate + [Reduced NADPH---hemoprotein reductase] + Oxygen <=> Loganate + [Oxidized NADPH---hemoprotein reductase] + H2O (R05832, EC 1.14.14.85)
  Loganate + [Reduced NADPH---hemoprotein reductase] + Oxygen <=> Secologanate + [Oxidized NADPH---hemoprotein reductase] + 2 H2O (R05833, EC 1.14.19.62)
  Phenanthrene + NADH + H+ + Oxygen <=> (+)-cis-3,4-Dihydrophenanthrene-3,4-diol + NAD+ (R05843, EC 1.13.11.-)
  Ajmalicine + [Reduced NADPH---hemoprotein reductase] + Oxygen <=> Serpentine + [Oxidized NADPH---hemoprotein reductase] + 2 H2O + 2 H+ (R05849, EC 1.14.14.-)
  Tabersonine + [Reduced NADPH---hemoprotein reductase] + Oxygen <=> 16-Hydroxytabersonine + [Oxidized NADPH---hemoprotein reductase] + H2O (R05855, EC 1.14.14.103)
  Desacetoxyvindoline + 2-Oxoglutarate + Oxygen <=> Deacetylvindoline + Succinate + CO2 (R05857, EC 1.14.11.20)
  D-Alanine + H2O + Oxygen <=> Pyruvate + Ammonia + Hydrogen peroxide (R05861, EC 1.4.3.19, 1.4.3.3)
  Sarcosine + H2O + Oxygen <=> Glyoxylate + Methylamine + Hydrogen peroxide (R05862, EC 1.4.3.19)
  N-Ethylglycine + H2O + Oxygen <=> Glyoxylate + Ethylamine + Hydrogen peroxide (R05863, EC 1.4.3.19)
  Tabersonine + NADPH + H+ + Oxygen <=> Lochnericine + NADP+ + H2O (R05866)
  Vinorine + [Reduced NADPH---hemoprotein reductase] + Oxygen <=> Vomilenine + [Oxidized NADPH---hemoprotein reductase] + H2O (R05877, EC 1.14.14.104)
  (R)-Limonene + [Reduced NADPH---hemoprotein reductase] + Oxygen <=> (+)-trans-Carveol + [Oxidized NADPH---hemoprotein reductase] + H2O (R06119, EC 1.14.14.53)
  alpha-Amino acid + H2O + Oxygen <=> 2-Oxo acid + Ammonia + Hydrogen peroxide (R06124, EC 1.4.3.1, 1.4.3.11)
  Methylamine + Oxygen + H2O <=> Formaldehyde + Ammonia + Hydrogen peroxide (R06154, EC 1.4.3.21)
  Cellobiose + Oxygen <=> G10590 + Hydrogen peroxide (R06244, EC 1.1.99.18)
  2 I-Urobilinogen + Oxygen <=> 2 Urobilin + 2 H2O (R06254)
  2 L-Urobilinogen + Oxygen <=> 2 L-Urobilin + 2 H2O (R06255)
  Magnesium protoporphyrin monomethyl ester + NADPH + H+ + Oxygen <=> 13(1)-Hydroxy-magnesium-protoporphyrin IX 13-monomethyl ester + NADP+ + H2O (R06265, EC 1.14.13.81)
  13(1)-Hydroxy-magnesium-protoporphyrin IX 13-monomethyl ester + NADPH + H+ + Oxygen <=> 13(1)-Oxo-magnesium-protoporphyrin IX 13-monomethyl ester + NADP+ + 2 H2O (R06266, EC 1.14.13.81)
  13(1)-Oxo-magnesium-protoporphyrin IX 13-monomethyl ester + NADPH + H+ + Oxygen <=> Divinylprotochlorophyllide + NADP+ + 2 H2O (R06267, EC 1.14.13.81)
  ent-Kaurene + [Reduced NADPH---hemoprotein reductase] + Oxygen <=> Kaur-16-en-18-ol + [Oxidized NADPH---hemoprotein reductase] + H2O (R06291, EC 1.14.14.86)
  Kaur-16-en-18-ol + [Reduced NADPH---hemoprotein reductase] + Oxygen <=> Kaur-16-en-18-al + [Oxidized NADPH---hemoprotein reductase] + 2 H2O (R06292, EC 1.14.14.86)
  Kaur-16-en-18-al + [Reduced NADPH---hemoprotein reductase] + Oxygen <=> Kaur-16-en-18-oic acid + [Oxidized NADPH---hemoprotein reductase] + H2O (R06293, EC 1.14.14.86)
  Kaur-16-en-18-oic acid + [Reduced NADPH---hemoprotein reductase] + Oxygen <=> ent-7alpha-Hydroxykaur-16-en-19-oic acid + [Oxidized NADPH---hemoprotein reductase] + H2O (R06294, EC 1.14.14.107)
  ent-7alpha-Hydroxykaur-16-en-19-oic acid + [Reduced NADPH---hemoprotein reductase] + Oxygen <=> Gibberellin A12 aldehyde + [Oxidized NADPH---hemoprotein reductase] + 2 H2O (R06295, EC 1.14.14.107)
  ent-7alpha-Hydroxykaur-16-en-19-oic acid + [Reduced NADPH---hemoprotein reductase] + Oxygen <=> 6beta,7beta-Dihydroxykaurenoic acid + [Oxidized NADPH---hemoprotein reductase] + H2O (R06296, EC 1.14.14.107)
  Gibberellin A12 aldehyde + [Reduced NADPH---hemoprotein reductase] + Oxygen <=> Gibberellin A12 + [Oxidized NADPH---hemoprotein reductase] + H2O (R06297, EC 1.14.14.107)
  Taxa-4(5),11(12)-diene + [Reduced NADPH---hemoprotein reductase] + Oxygen <=> Taxa-4(20),11(12)-dien-5alpha-ol + [Oxidized NADPH---hemoprotein reductase] + H2O (R06306, EC 1.14.14.176)
  Taxa-4(20),11(12)-dien-5alpha-ol + [Reduced NADPH---hemoprotein reductase] + Oxygen <=> Taxa-4(20),11(12)-dien-5alpha,13alpha-diol + [Oxidized NADPH---hemoprotein reductase] + H2O (R06308, EC 1.14.14.106)
  Taxa-4(20),11(12)-dien-5alpha-yl acetate + [Reduced NADPH---hemoprotein reductase] + Oxygen <=> Taxa-4(20),11(12)-dien-5alpha-acetoxy-10beta-ol + [Oxidized NADPH---hemoprotein reductase] + H2O (R06309, EC 1.14.14.105)
  Gibberellin A12 + 2-Oxoglutarate + Oxygen <=> Gibberellin A15 open lactone + Succinate + CO2 (R06322, EC 1.14.11.12)
  Gibberellin A15 open lactone + 2-Oxoglutarate + Oxygen <=> Gibberellin A24 + Succinate + CO2 + H2O (R06323, EC 1.14.11.12)
  Gibberellin A24 + 2-Oxoglutarate + Oxygen <=> Gibberellin A36 + Succinate + CO2 (R06335)
  Gibberellin A9 + 2-Oxoglutarate + Oxygen <=> Gibberellin A4 + Succinate + CO2 (R06336, EC 1.14.11.15)
  Gibberellin A9 + 2-Oxoglutarate + Oxygen <=> Gibberellin A51 + Succinate + CO2 (R06337, EC 1.14.11.13)
  Gibberellin A4 + 2-Oxoglutarate + Oxygen <=> Gibberellin A34 + Succinate + CO2 (R06338, EC 1.14.11.13)
  (-)-Abietadiene + [Reduced NADPH---hemoprotein reductase] + Oxygen <=> Abietinol + [Oxidized NADPH---hemoprotein reductase] + H2O (R06351, EC 1.14.14.144)
  Abietinol + [Reduced NADPH---hemoprotein reductase] + Oxygen <=> Abietal + [Oxidized NADPH---hemoprotein reductase] + 2 H2O (R06354, EC 1.14.14.145)
  (1R,4R)-Dihydrocarvone + NADPH + Oxygen + H+ <=> (4R,7R)-4-Isopropenyl-7-methyl-2-oxo-oxepanone + NADP+ + H2O (R06386, EC 1.14.13.105)
  (1R,4S)-Iso-dihydrocarvone + NADPH + Oxygen + H+ <=> (4S,7R)-4-Isopropenyl-7-methyl-2-oxo-oxepanone + NADP+ + H2O (R06387, EC 1.14.13.105)
  (1S,4R)-Iso-dihydrocarvone + NADPH + Oxygen + H+ <=> (3S,6R)-6-Isopropenyl-3-methyl-2-oxo-oxepanone + NADP+ + H2O (R06388, EC 1.14.13.105)
  (1S,4S)-Dihydrocarvone + NADPH + Oxygen + H+ <=> (3S,6S)-6-Isopropenyl-3-methyl-2-oxo-oxepanone + NADP+ + H2O (R06389, EC 1.14.13.105)
  (R)-Limonene + NADH + Oxygen + H+ <=> Limonene-1,2-epoxide + NAD+ + H2O (R06398, EC 1.14.13.107)
  (1S,4R)-1-Hydroxy-2-oxolimonene + NADPH + Oxygen + H+ <=> (4R)-7-Hydroxy-4-isopropenyl-7-methyl-2-oxo-oxepanone + NADP+ + H2O (R06400, EC 1.14.13.105)
  alpha-Pinene + Reduced acceptor + Oxygen <=> Myrtenol + H2O + Acceptor (R06401, EC 1.14.-.-)
  Myrtenol + Oxygen + Acceptor <=> Myrtenal + 2 H2O + Reduced acceptor (R06402, EC 1.1.-.-)
  alpha-Pinene + Oxygen + 2 H+ + 2 e- <=> Pinocarveol + H2O (R06404, EC 1.14.-.-)
  alpha-Pinene + NADH + H+ + Oxygen <=> alpha-Pinene-oxide + NAD+ + H2O (R06406, EC 1.14.13.-)
  5-O-beta-D-Mycaminosyltylactone + 2 NADPH + 2 Oxygen + 2 H+ <=> 20-Oxo-5-O-beta-mycaminosyltylactone + 2 NADP+ + 3 H2O (R06449)
  8,8a-Deoxyoleandolide + 2 NADPH + 2 H+ + 2 Oxygen <=> Oleandolide + 2 NADP+ + 3 H2O (R06454)
  10-Deoxymethymycin + 2 Reduced ferredoxin + Oxygen + 2 H+ <=> Neomethymycin + 2 Oxidized ferredoxin + H2O (R06462, EC 1.14.15.33)
  10-Deoxymethymycin + 2 Reduced ferredoxin + Oxygen + 2 H+ <=> Methymycin + 2 Oxidized ferredoxin + H2O (R06463, EC 1.14.15.33)
  Narbomycin + 2 Reduced ferredoxin + 2 H+ + Oxygen <=> Pikromycin + 2 Oxidized ferredoxin + H2O (R06464, EC 1.14.15.33)
  6,8a-Seco-6,8a-deoxy-5-oxoavermectin ''2a'' aglycone + NADPH + Oxygen <=> 5-Oxoavermectin ''2a'' aglycone + NADP+ + H2O (R06465, EC 1.14.-.-)
  6,8a-Seco-6,8a-deoxy-5-oxoavermectin ''1a'' aglycone + NADPH + Oxygen <=> 5-Oxoavermectin ''1a'' aglycone + NADP+ + H2O (R06467, EC 1.14.-.-)
  6,8a-Seco-6,8a-deoxy-5-oxoavermectin ''2b'' aglycone + NADPH + Oxygen <=> 5-Oxoavermectin ''2b'' aglycone + NADP+ + H2O (R06468, EC 1.14.-.-)
  6,8a-Seco-6,8a-deoxy-5-oxoavermectin ''1b'' aglycone + NADPH + Oxygen <=> 5-Oxoavermectin ''1b'' aglycone + NADP+ + H2O (R06470, EC 1.14.-.-)
  beta-Amyrin + Oxygen <=> Soyasapogenol B (R06501)
  Dihydroceramide + 2 Ferrocytochrome b5 + Oxygen + 2 H+ <=> N-Acylsphingosine + 2 Ferricytochrome b5 + 2 H2O (R06519, EC 1.14.19.17)
  Sphinganine + 2 Ferrocytochrome b5 + Oxygen + 2 H+ <=> Phytosphingosine + 2 Ferricytochrome b5 + H2O (R06525, EC 1.14.18.5)
  Dihydroceramide + 2 Ferrocytochrome b5 + Oxygen + 2 H+ <=> Phytoceramide + 2 Ferricytochrome b5 + H2O (R06526, EC 1.14.18.5)
  Apigenin + [Reduced NADPH---hemoprotein reductase] + Oxygen <=> Luteolin + [Oxidized NADPH---hemoprotein reductase] + H2O (R06537, EC 1.14.14.81, 1.14.14.82)
  Kaempferol + [Reduced NADPH---hemoprotein reductase] + Oxygen <=> Quercetin + [Oxidized NADPH---hemoprotein reductase] + H2O (R06538, EC 1.14.14.81, 1.14.14.82)
  Dihydromyricetin + 2-Oxoglutarate + Oxygen <=> Myricetin + Succinate + CO2 + H2O (R06539, EC 1.14.20.6)
  cis-3,4-Leucopelargonidin + 2-Oxoglutarate + Oxygen <=> Dihydrokaempferol + Succinate + CO2 + H2O (R06540, EC 1.14.20.4)
  Pentahydroxyflavanone + 2-Oxoglutarate + Oxygen <=> Tricetin + Succinate + CO2 + H2O (R06551, EC 1.14.20.5)
  Formononetin + [Reduced NADPH---hemoprotein reductase] + Oxygen <=> 2'-Hydroxyformononetin + [Oxidized NADPH---hemoprotein reductase] + H2O (R06560, EC 1.14.14.89, 1.14.14.90)
  Biochanin A + [Reduced NADPH---hemoprotein reductase] + Oxygen <=> 2'-Hydroxybiochanin A + [Oxidized NADPH---hemoprotein reductase] + H2O (R06561, EC 1.14.14.90)
  Coniferyl aldehyde + NADPH + H+ + Oxygen <=> 5-Hydroxyconiferaldehyde + NADP+ + H2O (R06572, EC 1.14.13.-)
  Coniferyl alcohol + NADPH + H+ + Oxygen <=> 5-Hydroxyconiferyl alcohol + NADP+ + H2O (R06573, EC 1.14.13.-)
  4-Coumaroylshikimate + [Reduced NADPH---hemoprotein reductase] + Oxygen <=> 5-O-Caffeoylshikimic acid + [Oxidized NADPH---hemoprotein reductase] + H2O (R06582, EC 1.14.14.96)
  Daidzein + [Reduced NADPH---hemoprotein reductase] + Oxygen <=> 2'-Hydroxydaidzein + [Oxidized NADPH---hemoprotein reductase] + H2O (R06606, EC 1.14.14.90)
  Genistein + [Reduced NADPH---hemoprotein reductase] + Oxygen <=> 2'-Hydroxygenistein + [Oxidized NADPH---hemoprotein reductase] + H2O (R06607, EC 1.14.14.90)
  NADPH + 2-Hydroxycyclohexan-1-one + H+ + Oxygen <=> NADP+ + 1-Oxa-2-oxo-3-hydroxycycloheptane + H2O (R06622, EC 1.14.13.22)
  3,5-Dihydroxyphenylacetyl-CoA + Oxygen <=> 3,5-Dihydroxyphenylglyoxylate + CoA (R06624, EC 1.13.11.80)
  3-(4-Hydroxyphenyl)pyruvate + Oxygen <=> (S)-4-Hydroxymandelate + CO2 (R06632, EC 1.13.11.46)
  (S)-4-Hydroxymandelate + Oxygen <=> 4-Hydroxyphenylglyoxylate + Hydrogen peroxide (R06633, EC 1.1.3.46)
  12-Deoxyaklanonic acid + Oxygen <=> Aklanonate + H2O (R06679, EC 1.13.12.-)
  Aklavinone + NADPH + H+ + Oxygen <=> epsilon-Rhodomycinone + NADP+ + H2O (R06683, EC 1.14.13.180)
  13-Deoxydaunorubicin + NADPH + H+ + Oxygen <=> 13-Dihydrodaunorubicin + NADP+ + H2O (R06688, EC 1.14.13.181)
  13-Dihydrodaunorubicin + NADPH + H+ + Oxygen <=> Daunorubicin + NADP+ + 2 H2O (R06689, EC 1.14.13.181)
  Daunorubicin + NADPH + H+ + Oxygen <=> Doxorubicin + NADP+ + H2O (R06690, EC 1.14.13.181)
  13-Deoxycarminomycin + NADPH + H+ + Oxygen <=> 13-Dihydrocarminomycin + NADP+ + H2O (R06691, EC 1.14.13.181)
  13-Dihydrocarminomycin + NADPH + H+ + Oxygen <=> Carminomycin + NADP+ + 2 H2O (R06692, EC 1.14.13.181)
  6-Deoxydihydrokalafungin + Oxygen <=> Dihydrokalafungin + H2O (R06696)
  Tetracenomycin F1 + Oxygen <=> Tetracenomycin D3 + H2O (R06700, EC 1.13.12.21)
  Tetracenomycin A2 + 2 Oxygen + H2O + 2 NADPH + 2 H+ <=> Tetracenomycin C + 2 NADP+ + 2 H2O (R06704, EC 1.14.13.200)
  Cadaverine + H2O + Oxygen <=> 5-Aminopentanal + Ammonia + Hydrogen peroxide (R06740, EC 1.4.3.21)
  L-Tyrosyl-[pcp] + Oxygen <=> beta-Hydroxy-L-tyrosyl-[pcp] + H2O (R06752)
  3-Dimethylallyl-4-hydroxyphenylpyruvate + Oxygen <=> 3-Dimethylallyl-4-hydroxymandelic acid + CO2 (R06758, EC 1.13.11.83)
  3-Dimethylallyl-4-hydroxymandelic acid + Oxygen <=> 3-Dimethylallyl-4-hydroxybenzoate + CO2 + H2O (R06759, EC 1.13.12.23)
  Phenylpropanoate + Oxygen + NADH + H+ <=> cis-3-(Carboxy-ethyl)-3,5-cyclo-hexadiene-1,2-diol + NAD+ (R06782, EC 1.14.12.19)
  trans-Cinnamate + Oxygen + NADH + H+ <=> cis-3-(3-Carboxyethenyl)-3,5-cyclohexadiene-1,2-diol + NAD+ (R06783, EC 1.14.12.19)
  3-(3-Hydroxyphenyl)propanoic acid + Oxygen + NADH + H+ <=> 3-(2,3-Dihydroxyphenyl)propanoate + H2O + NAD+ (R06786, EC 1.14.13.127)
  trans-3-Hydroxycinnamate + Oxygen + NADH + H+ <=> trans-2,3-Dihydroxycinnamate + H2O + NAD+ (R06787, EC 1.14.13.127)
  trans-2,3-Dihydroxycinnamate + Oxygen <=> 2-Hydroxy-6-ketononatrienedioate (R06788, EC 1.13.11.16)
  Apigenin + 2 NADPH + 2 H+ + Oxygen <=> 2-Hydroxy-2,3-dihydrogenistein + 2 NADP+ + H2O (R06792)
  1,2,4-Trichlorobenzene + NADH + H+ + Oxygen <=> 3,4,6-Trichloro-cis-1,2-dihydroxycyclohexa-3,5-diene + NAD+ (R06831, EC 1.14.12.26)
  3,4,6-Trichlorocatechol + Oxygen <=> 2,3,5-Trichloro-cis,cis-muconate (R06833, EC 1.13.11.-)
  3-Chlorocatechol + Oxygen <=> 2-Chloro-cis,cis-muconate (R06839, EC 1.13.11.-)
  Hydroquinone + NADPH + H+ + Oxygen <=> Benzene-1,2,4-triol + NADP+ + H2O (R06851, EC 1.14.13.-)
  Chlorobenzene + Oxygen + NADH + H+ <=> 3-Chloro-cis-1,2-dihydroxycyclohexa-3,5-diene + NAD+ (R06856, EC 1.14.12.26)
  3-Hexaprenyl-4-hydroxybenzoate + Oxygen <=> 3-Hexaprenyl-4,5-dihydroxybenzoate + H2O (R06865, EC 1.14.13.-)
  Bisphenol A + NADH + H+ + Oxygen <=> 1,2-Bis(4-hydroxyphenyl)-2-propanol + NAD+ + H2O (R06883, EC 1.14.-.-)
  Bisphenol A + NADH + H+ + Oxygen <=> 2,2-Bis(4-hydroxyphenyl)-1-propanol + NAD+ + H2O (R06884, EC 1.14.13.-)
  4,4'-Dihydroxy-alpha-methylstilbene + Oxygen <=> 4-Hydroxybenzaldehyde + 4'-Hydroxyacetophenone (R06886, EC 1.3.-.-)
  2,2-Bis(4-hydroxyphenyl)-1-propanol + NADH + H+ + Oxygen <=> 2,3-Bis(4-hydroxyphenyl)-1,2-propanediol + NAD+ + H2O (R06888, EC 1.14.-.-)
  4-Ethylphenol + NADPH + H+ + Oxygen <=> 1-(4'-Hydroxyphenyl)ethanol + NADP+ + H2O (R06890, EC 1.14.13.-)
  4'-Hydroxyacetophenone + NADPH + H+ + Oxygen <=> 4-Hydroxyphenyl acetate + NADP+ + H2O (R06892, EC 1.14.13.84)
  2-Naphthoic acid + FADH2 + Oxygen <=> 1-Hydroxy-2-naphthoate + FAD + H2O (R06902)
  1-Methylnaphthalene + Oxygen + NADH + H+ <=> cis-1,2-Dihydroxy-1,2-dihydro-8-methylnaphthalene + NAD+ (R06909, EC 1.14.12.12)
  1,2-Dihydroxy-8-methylnaphthalene + Oxygen <=> 2-Hydroxy-8-methylchromene-2-carboxylate (R06911, EC 1.13.-.-)
  3-Methylsalicylate + Oxygen + NADH + H+ <=> 2,3-Dihydroxytoluene + NAD+ + CO2 + H2O (R06915, EC 1.14.13.1)
  1-Methylnaphthalene + Oxygen + NADH + H+ <=> 1-Hydroxymethylnaphthalene + NAD+ + H2O (R06916, EC 1.14.13.-)
  1-Naphthoic acid + Oxygen + NADH + H+ <=> cis-1,2-Dihydroxy-1,2-dihydro-8-carboxynaphthalene + NAD+ (R06919, EC 1.14.12.-)
  1,2-Dihydroxy-8-carboxynaphthalene + Oxygen <=> 2-Carboxy-2-hydroxy-8-carboxychromene (R06921, EC 1.13.-.-)
  3-Formylsalicylic acid + Oxygen + H2O <=> 2-Hydroxyisophthalic acid + Hydrogen peroxide (R06924, EC 1.2.3.-)
  2-Methylnaphthalene + Oxygen + NADH + H+ <=> (2-Naphthyl)methanol + NAD+ + H2O (R06926, EC 1.14.13.-)
  (2-Naphthyl)methanol + Oxygen + NADH + H+ <=> cis-1,2-Dihydroxy-1,2-dihydro-7-hydroxymethylnaphthalene + NAD+ (R06930, EC 1.14.12.12)
  1,2-Dihydroxy-7-hydroxymethylnaphthalene + Oxygen <=> 2-Hydroxy-7-hydroxymethylchromene-2-carboxylate (R06932, EC 1.13.-.-)
  4-Hydroxymethylsalicylate + Oxygen + NADH + H+ <=> 4-Hydroxymethylcatechol + NAD+ + H2O + CO2 (R06936, EC 1.14.13.1)
  2-Methylnaphthalene + Oxygen + NADH + H+ <=> cis-1,2-Dihydroxy-1,2-dihydro-7-methylnaphthalene + NAD+ (R06937, EC 1.14.12.12)
  4-Methylsalicylate + Oxygen + NADH + H+ <=> 4-Methylcatechol + NAD+ + H2O + CO2 (R06939, EC 1.14.13.1)
  Cyclohexane + Oxygen + NADH + H+ <=> Cyclohexanol + NAD+ + H2O (R06945, EC 1.14.15.3, 1.14.13.-)
  Zeaxanthin + 2 Reduced ferredoxin + 2 H+ + Oxygen <=> Antheraxanthin + 2 Oxidized ferredoxin + H2O (R06946, EC 1.14.15.21)
  Antheraxanthin + 2 Reduced ferredoxin + 2 H+ + Oxygen <=> Violaxanthin + 2 Oxidized ferredoxin + H2O (R06947, EC 1.14.15.21)
  9'-cis-Neoxanthin + Oxygen <=> Xanthoxin + C25-Allenic-apo-aldehyde (R06952, EC 1.13.11.51)
  9-cis-Violaxanthin + Oxygen <=> Xanthoxin + C25-Epoxy-apo-aldehyde (R06953, EC 1.13.11.51)
  Abscisic aldehyde + H2O + Oxygen <=> Abscisate + Hydrogen peroxide (R06957, EC 1.2.3.14)
  Naphthalene + NADPH + Oxygen + H+ <=> (1R,2S)-Naphthalene 1,2-oxide + NADP+ + H2O (R07000, EC 1.14.14.1, 1.14.14.-)
  Naphthalene + NADPH + Oxygen + H+ <=> (1S,2R)-Naphthalene 1,2-oxide + NADP+ + H2O (R07001, EC 1.14.14.1, 1.14.14.-)
  1,2-Dihydronaphthalene-1,2-diol + NADPH + Oxygen + H+ <=> 1,2-Dihydroxy-3,4-epoxy-1,2,3,4-tetrahydronaphthalene + NADP+ + H2O (R07016)
  2-Naphthol + NADPH + Oxygen + H+ <=> Naphthalene-1,2-diol + NADP+ + H2O (R07020)
  1-Nitronaphthalene + NADPH + Oxygen + H+ <=> 1-Nitronaphthalene-7,8-oxide + NADP+ + H2O (R07021, EC 1.14.14.1, 1.14.14.-)
  1-Nitronaphthalene + NADPH + Oxygen + H+ <=> 1-Nitronaphthalene-5,6-oxide + NADP+ + H2O (R07022, EC 1.14.14.1, 1.14.14.-)
  Arachidonate + Oxygen <=> 12(R)-HPETE (R07038, EC 1.13.11.-)
  Arachidonate + [Reduced NADPH---hemoprotein reductase] + Oxygen <=> 20-HETE + [Oxidized NADPH---hemoprotein reductase] + H2O (R07041, EC 1.14.14.80)
  Arachidonate + [Reduced NADPH---hemoprotein reductase] + Oxygen <=> 19(S)-HETE + [Oxidized NADPH---hemoprotein reductase] + H2O (R07046, EC 1.14.14.1, 1.14.14.80)
  Arachidonate + Oxygen <=> 11(R)-HPETE (R07047, EC 1.13.11.-)
  Arachidonate + Oxygen + NADPH + H+ <=> 14,15-EET + NADP+ + H2O (R07048, EC 1.14.14.1, 1.14.14.-)
  Arachidonate + Oxygen <=> 9(S)-HPETE (R07049, EC 1.13.11.-)
  Arachidonate + Oxygen + NADPH + H+ <=> 11,12-EET + NADP+ + H2O (R07050, EC 1.14.14.1, 1.14.14.-)
  Arachidonate + Oxygen + NADPH + H+ <=> 8,9-EET + NADP+ + H2O (R07051, EC 1.14.14.1, 1.14.14.-)
  Arachidonate + Oxygen + NADPH + H+ <=> 5,6-EET + NADP+ + H2O (R07052, EC 1.14.14.1, 1.14.14.-)
  Arachidonate + Oxygen <=> 8(S)-HPETE (R07053, EC 1.13.11.-)
  Arachidonate + Oxygen + NADPH + H+ <=> 16(R)-HETE + NADP+ + H2O (R07054, EC 1.14.14.1)
  Linoleate + Oxygen + NADPH + H+ <=> 9(10)-EpOME + NADP+ + H2O (R07055, EC 1.14.14.1, 1.14.14.-)
  Linoleate + Oxygen + NADPH + H+ <=> 12(13)-EpOME + NADP+ + H2O (R07056, EC 1.14.14.1, 1.14.14.-)
  Linoleate + Oxygen <=> 9(S)-HPODE (R07057, EC 1.13.11.58)
  Linoleate + Oxygen <=> 8(R)-HPODE (R07061, EC 1.13.11.60)
  Linoleate + 2 Reduced ferredoxin + Oxygen + 2 H+ <=> (6Z,9Z,12Z)-Octadecatrienoic acid + 2 Oxidized ferredoxin + 2 H2O (R07063, EC 1.14.19.46)
  Bromobenzene + NADPH + Oxygen + H+ <=> Bromobenzene-3,4-oxide + NADP+ + H2O (R07066, EC 1.14.14.-)
  Bromobenzene + NADPH + Oxygen + H+ <=> Bromobenzene-2,3-oxide + NADP+ + H2O (R07068, EC 1.14.14.-)
  4-Bromophenol + NADPH + Oxygen + H+ <=> 4-Bromophenol-2,3-epoxide + NADP+ + H2O (R07075, EC 1.14.14.-)
  Benzo[a]pyrene + NADPH + Oxygen + H+ <=> Benzo[a]pyrene-9,10-oxide + NADP+ + H2O (R07079, EC 1.14.14.1, 1.14.14.-)
  Benzo[a]pyrene + NADPH + Oxygen + H+ <=> Benzo[a]pyrene-7,8-oxide + NADP+ + H2O (R07080, EC 1.14.14.1, 1.14.14.-)
  Benzo[a]pyrene + NADPH + Oxygen + H+ <=> Benzo[a]pyrene-4,5-oxide + NADP+ + H2O (R07081, EC 1.14.14.1, 1.14.14.-)
  Benzo[a]pyrene-7,8-dihydrodiol + NADPH + Oxygen + H+ <=> Benzo[a]pyrene-7,8-dihydrodiol-9,10-oxide + NADP+ + H2O (R07085, EC 1.14.14.1, 1.14.14.-)
  9-Hydroxybenzo[a]pyrene + NADPH + Oxygen + H+ <=> 9-Hydroxybenzo[a]pyrene-4,5-oxide + NADP+ + H2O (R07087, EC 1.14.14.1, 1.14.14.-)
  1,1-Dichloroethylene + NADPH + Oxygen + H+ <=> 2,2-Dichloroacetaldehyde + NADP+ + H2O (R07088, EC 1.14.14.-)
  1,1-Dichloroethylene + NADPH + Oxygen + H+ <=> 1,1-Dichloroethylene epoxide + NADP+ + H2O (R07089, EC 1.14.14.-)
  1,1-Dichloroethylene + NADPH + Oxygen + H+ <=> Chloroacetyl chloride + NADP+ + H2O (R07090, EC 1.14.14.-)
  Trichloroethene + NADPH + Oxygen + H+ <=> TCE epoxide + NADP+ + H2O (R07098, EC 1.14.13.25, 1.14.14.1)
  Trichloroethene + NADPH + Oxygen + H+ <=> Chloral + NADP+ + H2O (R07099, EC 1.14.14.1, 1.14.14.-)
  Trichloroethanol + 2 NADPH + 2 Oxygen + 2 H+ <=> Trichloroacetate + 2 NADP+ + 3 H2O (R07107, EC 1.14.14.-)
  1,2-Dibromoethane + NADPH + Oxygen + H+ <=> 2-Bromoacetaldehyde + NADP+ + H2O + Hydrobromic acid (R07112, EC 1.14.14.-)
  Oplophorus luciferin + Oxygen <=> Oxidized Oplophorus luciferin + hn + CO2 (R07128, EC 1.13.12.13)
  L-2-Hydroxyphytanate + Oxygen <=> 2-Oxophytanate + Hydrogen peroxide (R07151, EC 1.1.3.27)
  Xylitol + Oxygen <=> D-Xylose + Hydrogen peroxide (R07152, EC 1.1.3.41)
  (R)-6-Hydroxynicotine + H2O + Oxygen <=> 6-Hydroxypseudooxynicotine + Hydrogen peroxide (R07170, EC 1.5.3.6)
  NADH + H+ + Oxygen <=> NAD+ + Hydrogen peroxide (R07171, EC 1.6.3.1, 1.6.3.3)
  NADPH + H+ + Oxygen <=> NADP+ + Hydrogen peroxide (R07172, EC 1.6.3.1)
  Pentane-2,4-dione + Oxygen <=> Acetate + Methylglyoxal (R07183, EC 1.13.11.50)
  Gibberellin A44 + 2-Oxoglutarate + Oxygen <=> Gibberellin A19 + Succinate + CO2 (R07184, EC 1.14.11.12)
  2'-Deoxymugineic acid + 2-Oxoglutarate + Oxygen <=> Mugineic acid + Succinate + CO2 (R07185, EC 1.14.11.24)
  Mugineic acid + 2-Oxoglutarate + Oxygen <=> 3-Epihydroxymugineic acid + Succinate + CO2 (R07186, EC 1.14.11.25)
  2'-Deoxymugineic acid + 2-Oxoglutarate + Oxygen <=> 3-Epihydroxy-2'-deoxymugineic acid + Succinate + CO2 (R07187, EC 1.14.11.25)
  Benzoate + NADH + H+ + Oxygen <=> 1,6-Dihydroxycyclohexa-2,4-diene-1-carboxylate + NAD+ (R07188, EC 1.14.12.10)
  2,3,5,6-Tetrachlorophenol + NADPH + H+ + Oxygen <=> Tetrachlorohydroquinone + NADP+ + H2O (R07191, EC 1.14.13.50)
  Ketosteroid + NADPH + H+ + Oxygen <=> Steroid ester + NADP+ + H2O (R07192, EC 1.14.13.54)
  Ketosteroid + NADPH + H+ + Oxygen <=> Steroid lactone + NADP+ + H2O (R07193, EC 1.14.13.54)
  Propylene + NADH + H+ + Oxygen <=> 1,2-Epoxypropane + NAD+ + H2O (R07194, EC 1.14.13.69)
  Glyceocarpin + [Reduced NADPH---hemoprotein reductase] + Oxygen <=> (-)-Glyceollin II + [Oxidized NADPH---hemoprotein reductase] + 2 H2O (R07195, EC 1.14.14.135)
  Glyceocarpin + [Reduced NADPH---hemoprotein reductase] + Oxygen <=> Glyceollin III + [Oxidized NADPH---hemoprotein reductase] + 2 H2O (R07196, EC 1.14.14.135)
  4-Glyceollidin + [Reduced NADPH---hemoprotein reductase] + Oxygen <=> (-)-Glyceollin I + [Oxidized NADPH---hemoprotein reductase] + 2 H2O (R07197, EC 1.14.14.135)
  Liquiritigenin + [Reduced NADPH---hemoprotein reductase] + Oxygen <=> Licodione + [Oxidized NADPH---hemoprotein reductase] + H2O (R07198, EC 1.14.14.162)
  Phenylacetone + NADPH + H+ + Oxygen <=> Benzyl acetate + NADP+ + H2O (R07201, EC 1.14.13.92)
  Abscisate + [Reduced NADPH---hemoprotein reductase] + Oxygen <=> 8'-Hydroxyabscisate + [Oxidized NADPH---hemoprotein reductase] + H2O (R07202, EC 1.14.14.137)
  Lithocholic acid + [Reduced NADPH---hemoprotein reductase] + Oxygen <=> Murideoxycholate + [Oxidized NADPH---hemoprotein reductase] + H2O (R07203, EC 1.14.14.138)
  3alpha,7alpha-Dihydroxy-5beta-cholestane + [Reduced NADPH---hemoprotein reductase] + Oxygen <=> 3alpha,7alpha,12alpha-Trihydroxy-5beta-cholestane + [Oxidized NADPH---hemoprotein reductase] + H2O (R07204, EC 1.14.14.139)
  Taurochenodeoxycholate + [Reduced NADPH---hemoprotein reductase] + Oxygen <=> Taurohyocholate + [Oxidized NADPH---hemoprotein reductase] + H2O (R07205, EC 1.14.14.57)
  Lithocholic acid + [Reduced NADPH---hemoprotein reductase] + Oxygen <=> Hyodeoxycholate + [Oxidized NADPH---hemoprotein reductase] + H2O (R07206, EC 1.14.14.57)
  Cholesterol + [Reduced NADPH---hemoprotein reductase] + Oxygen <=> Cerebrosterol + [Oxidized NADPH---hemoprotein reductase] + H2O (R07207, EC 1.14.14.25)
  Cerebrosterol + [Reduced NADPH---hemoprotein reductase] + Oxygen <=> (24S)-Cholest-5-ene-3beta,7alpha,24-triol + [Oxidized NADPH---hemoprotein reductase] + H2O (R07208, EC 1.14.14.26)
  25-Hydroxycholesterol + [Reduced NADPH---hemoprotein reductase] + Oxygen <=> Cholest-5-ene-3beta,7alpha,25-triol + [Oxidized NADPH---hemoprotein reductase] + H2O (R07209, EC 1.14.14.29)
  Alkanesulfonate + Reduced FMN + Oxygen <=> Aldehyde + FMN + Sulfite + H2O (R07210, EC 1.14.14.5)
  L-Phenylalanine + Tetrahydrobiopterin + Oxygen <=> L-Tyrosine + 4a-Hydroxytetrahydrobiopterin (R07211, EC 1.14.16.1)
  L-Tyrosine + Tetrahydrobiopterin + Oxygen <=> 3,4-Dihydroxy-L-phenylalanine + 4a-Hydroxytetrahydrobiopterin (R07212, EC 1.14.16.2)
  L-Tryptophan + Tetrahydrobiopterin + Oxygen <=> 5-Hydroxy-L-tryptophan + 4a-Hydroxytetrahydrobiopterin (R07213, EC 1.14.16.4)
  1-Aminocyclopropane-1-carboxylate + Ascorbate + Oxygen <=> Ethylene + Cyanide ion + Dehydroascorbate + CO2 + 2 H2O (R07214, EC 1.14.17.4)
  Lathosterol + 2 Ferrocytochrome b5 + Oxygen + 2 H+ <=> 7-Dehydrocholesterol + 2 Ferricytochrome b5 + 2 H2O (R07215, EC 1.14.19.20)
  Tetradecanoyl-CoA + NADPH + H+ + Oxygen <=> (E)-11-Tetradecenoyl-CoA + NADP+ + 2 H2O (R07216)
  Tetradecanoyl-CoA + NADPH + H+ + Oxygen <=> (Z)-11-Tetradecenoyl-CoA + NADP+ + 2 H2O (R07217)
  Cholesterol + Reduced acceptor + Oxygen <=> 25-Hydroxycholesterol + Acceptor + H2O (R07218, EC 1.14.99.38)
  6-Hydroxynicotinate + H2O + Oxygen <=> 2,6-Dihydroxynicotinate + Hydrogen peroxide (R07221, EC 1.17.3.3)
  Naringenin chalcone + Oxygen <=> Aureusidin + H2O (R07224, EC 1.21.3.6)
  2 Eriodictyol chalcone + Oxygen <=> 2 Aureusidin + 2 H2O (R07225, EC 1.21.3.6)
  (2S)-Flavanone + 2-Oxoglutarate + Oxygen <=> (2R,3R)-Dihydroflavonol + Succinate + CO2 (R07329, EC 1.14.11.9)
  6-(2-Amino-2-carboxyethyl)-7,8-dioxo-1,2,3,4,7,8-hexahydroquinoline-2,4-dicarboxylate + 3 Oxygen <=> PQQ + 2 Hydrogen peroxide + 2 H2O (R07353, EC 1.3.3.11)
  Glyceocarpin + [Reduced NADPH---hemoprotein reductase] + Oxygen <=> Glyceollin + [Oxidized NADPH---hemoprotein reductase] + 2 H2O (R07356, EC 1.14.14.135)
  4-Glyceollidin + [Reduced NADPH---hemoprotein reductase] + Oxygen <=> Glyceollin + [Oxidized NADPH---hemoprotein reductase] + 2 H2O (R07357, EC 1.14.14.135)
  Prenyl-L-cysteine + Oxygen + H2O <=> Prenal + L-Cysteine + Hydrogen peroxide (R07360, EC 1.8.3.5)
  D-Tryptophan + Oxygen <=> N-Formyl-D-kynurenine (R07362, EC 1.13.11.52)
  1,2-Dihydroxy-5-(methylthio)pent-1-en-3-one + Oxygen <=> 3-(Methylthio)propanoate + Formate + CO (R07363, EC 1.13.11.53)
  1,2-Dihydroxy-5-(methylthio)pent-1-en-3-one + Oxygen <=> 4-Methylthio-2-oxobutanoic acid + Formate (R07364, EC 1.13.11.54)
  4 Sulfur + 4 H2O + Oxygen <=> 2 Hydrogen sulfide + 2 Sulfite (R07365, EC 1.13.11.55)
  Leucocyanidin + 2-Oxoglutarate + Oxygen <=> cis-Dihydroquercetin + Succinate + CO2 + H2O (R07366, EC 1.14.20.4)
  Flavanone + 2-Oxoglutarate + Oxygen <=> Flavone + Succinate + CO2 + H2O (R07367, EC 1.14.20.5)
  Dihydroflavonol + 2-Oxoglutarate + Oxygen <=> Flavonol + Succinate + CO2 + H2O (R07368, EC 1.14.20.6)
  Flavanone + [Reduced NADPH---hemoprotein reductase] + Oxygen <=> 3'-Hydroxyflavanone + [Oxidized NADPH---hemoprotein reductase] + H2O (R07369, EC 1.14.14.81)
  3'-Hydroxyflavanone + [Reduced NADPH---hemoprotein reductase] + Oxygen <=> 3',5'-Dihydroxyflavanone + [Oxidized NADPH---hemoprotein reductase] + H2O (R07370, EC 1.14.14.81)
  Isoflavone + [Reduced NADPH---hemoprotein reductase] + Oxygen <=> 2'-Hydroxyisoflavone + [Oxidized NADPH---hemoprotein reductase] + H2O (R07371, EC 1.14.14.90)
  Cholest-5-ene-3beta,26-diol + [Reduced NADPH---hemoprotein reductase] + Oxygen <=> 7alpha,27-Dihydroxycholesterol + [Oxidized NADPH---hemoprotein reductase] + H2O (R07372, EC 1.14.14.23, 1.14.14.29)
  Senecionine + NADPH + H+ + Oxygen <=> Senecionine N-oxide + NADP+ + H2O (R07373, EC 1.14.13.101)
  Cephalosporin C + H2O + Oxygen <=> (7R)-7-(5-Carboxy-5-oxopentanoyl)aminocephalosporinate + Ammonia + Hydrogen peroxide (R07400, EC 1.4.3.3)
  Indole + [Reduced NADPH---hemoprotein reductase] + Oxygen <=> Indolin-2-one + [Oxidized NADPH---hemoprotein reductase] + H2O (R07403, EC 1.14.14.153)
